The pathway of PAs biosynthesis in plant
Polyamine Function in Plants: Metabolism, Regulation on Development, and Roles in Abiotic Stress Responses. Dandan Chen, et al. Front Plant Sci. 2018;9:1945. PMC6335389, F1

The pathway of PAs biosynthesis in plant. The orange part is the ethylene synthesis pathway, and the green part is the polyamine synthesis pathway (There are three routes of putrescine synthesis, route 1, route 2, and route 3), and the blue part is the corresponding enzyme inhibitor.
